MNXR183017: reaction in the MetaNetX namespace

Reaction: UDP + (Gal)2(GlcA)2(GlcNAc)1(Xyl)1(Ser)1 = UDP-alpha-D-glucuronate + (Gal)2(GlcA)1(GlcNAc)1(Xyl)1(Ser)1
Not balanced or not checked.
Compounds:
- UDP (MNXM1102128; chebi:58223), C9H11N2O12P2, charge -3, SMILES O=C1C=CN([C@@H]2O[C@H](COP(=O)([O-])OP(=O)([O-])[O-])[C@@H](O)[C@H]2O)C(=O)N1
- (Gal)2(GlcA)2(GlcNAc)1(Xyl)1(Ser)1 (MNXM174015; seedM:cpd21614)
- UDP-alpha-D-glucuronate (MNXM1104890; chebi:58052), C15H19N2O18P2, charge -3, SMILES O=C1C=CN([C@@H]2O[C@H](COP(=O)([O-])OP(=O)([O-])O[C@H]3O[C@H](C(=O)[O-])[C@@H](O)[C@H](O)[C@H]3O)[C@@H](O)[C@H]2O)C(=O)N1
- (Gal)2(GlcA)1(GlcNAc)1(Xyl)1(Ser)1 (MNXM174013; seedM:cpd21613)

The same reaction in each source database:
- ModelSEED rxn39544: UDPglucuronate + (Gal)2(GlcA)1(GlcNAc)1(Xyl)1(Ser)1 = UDP + (Gal)2(GlcA)2(GlcNAc)1(Xyl)1(Ser)1
